YpqE-EIIA-phosphate (cpd16210) in ModelSEED biochemistry

Formed in:
- HPr-His15-phosphate + YpqE-EIIA <=> HPr + YpqE-EIIA-phosphate (rxn11192)
Consumed in:
- Mal-EIIBC + YpqE-EIIA-phosphate <=> Mal-EIIBC-phosphate + YpqE-EIIA (rxn11193)
- SacP-EIIBC + YpqE-EIIA-phosphate <=> SacP-EIIBC-phosphate + YpqE-EIIA (rxn11194)
- Tre-EIIBC + YpqE-EIIA-phosphate <=> Tre-EIIBC-phosphate + YpqE-EIIA (rxn11195)